# AT1G54790, GDSL esterase/lipase (Arabidopsis thaliana)

Lipid-related gene in the LIPID MAPS Proteome Database (LMP010269). Gene ID 841920. UniProt Q3ECP6.

Synonyms: T22H22.20; T22H22_20
GO function: hydrolase activity, acting on ester bonds (IEA)
GO process: lipid metabolic process (IEA)
Domains: Lipase, GDSL